YIP5 (SGD:S000003129)
GO-CAM causal activity model. Organism: Saccharomyces cerevisiae S288C.

Annotated activities:
- YIP5 has no recorded biological process [no data found: GO_REF:0000015]
- YIP5 has small GTPase binding; input YPT1 [physical interaction: PMID 11943201]
Other statements:
- YIP5 (located in Golgi apparatus) [direct assay: PMID 17178117]